Data on one enzyme class from the literature (BRENDA)
Reaction: (S)-3-hydroxy-3-methylglutaryl-CoA + H2O = CoA + 3-hydroxy-3-methylglutarate
Natural substrates and products in Rattus norvegicus: (S)-3-hydroxy-3-methylglutaryl-CoA + H2O -> ? [Sipat 1981, Deana 1978]
Substrates and products in Rattus norvegicus: (S)-3-hydroxy-3-methylglutaryl-CoA + H2O -> CoA + 3-hydroxy-3-methylglutarate [Sipat 1981, Deana 1978]
KM in Rattus norvegicus: 0.27 mM for (S)-3-hydroxy-3-methylglutaryl-CoA (microsomal) [Sipat 1981]; 0.83 mM for (S)-3-hydroxy-3-methylglutaryl-CoA (soluble enzyme) [Sipat 1981]
Localisation in Rattus norvegicus: cytosol [Sipat 1981]; microsome [Sipat 1981]
Source tissue in Rattus norvegicus: liver [Sipat 1981]
pH optimum in Rattus norvegicus: 7.6 (microsomal) [Sipat 1981]
pH range in Rattus norvegicus: 6.5-8 [Sipat 1981]
Thermal stability in Rattus norvegicus: 4 °C (microsomal, 6 h stable) [Sipat 1981]; 20 °C (without substrate, microsomal, 31% loss of activity after 15 min) [Sipat 1981]; 37 °C (without substrate, cytoplasm, 25% loss of activity after 30 min, microsomal, 50% loss of activity after 5 min) [Sipat 1981]
Storage in Rattus norvegicus: -15°C, crude enzyme, 2 days, 40% loss of activity [Sipat 1981]
Natural substrates and products in Gallus gallus: (S)-3-hydroxy-3-methylglutaryl-CoA + H2O -> ? [Dekker 1958]
Substrates and products in Gallus gallus: (S)-3-hydroxy-3-methylglutaryl-CoA + H2O -> CoA + 3-hydroxy-3-methylglutarate [Dekker 1958]
Localisation in Gallus gallus: cytosol [Dekker 1958]
Source tissue in Gallus gallus: liver [Dekker 1958]
pH optimum in Gallus gallus: 7.8 (soluble) [Dekker 1958]
pH range in Gallus gallus: 6-9 [Dekker 1958]
Temperature optimum in Gallus gallus: 37 °C (assay at) [Dekker 1958]
Natural substrates and products in Sus scrofa: (S)-3-hydroxy-3-methylglutaryl-CoA + H2O -> ? [Dekker 1958]
Substrates and products in Sus scrofa: (S)-3-hydroxy-3-methylglutaryl-CoA + H2O -> CoA + 3-hydroxy-3-methylglutarate [Dekker 1958]
Source tissue in Sus scrofa: brain [Dekker 1958]; kidney [Dekker 1958]; liver [Dekker 1958]
Natural substrates and products in Escherichia coli / Neurospora crassa / Tetrahymena pyriformis: (S)-3-hydroxy-3-methylglutaryl-CoA + H2O -> ? [Dekker 1958]
Substrates and products in Escherichia coli / Neurospora crassa / Tetrahymena pyriformis: (S)-3-hydroxy-3-methylglutaryl-CoA + H2O -> CoA + 3-hydroxy-3-methylglutarate [Dekker 1958]

Enzyme: EC 3.1.2.5: hydroxymethylglutaryl-CoA hydrolase.
Class: Hydrolases > Acting on ester bonds > Thioester hydrolases
Synonyms: beta-hydroxy-beta-methylglutaryl coenzyme A hydrolase, beta-hydroxy-beta-methylglutaryl coenzyme A deacylase, hydrolase, hydroxymethylglutaryl coenzyme A, hydroxymethylglutaryl coenzyme A deacylase, 3-hydroxy-3-methylglutaryl-CoA hydrolase
Protein in Rattus norvegicus: studied in [Sipat 1981, Deana 1978]
Protein in Gallus gallus: studied in [Dekker 1958]
Protein in Sus scrofa: studied in [Dekker 1958]
Protein in Escherichia coli / Neurospora crassa / Tetrahymena pyriformis: studied in [Dekker 1958]

References:
[Sipat 1981] Sipat, A.B.; Sabine, J.R. beta-hydroxy-beta-methylglutaryl coenzyme A hydrolase of rat liver (1981), Biochim. Biophys. Acta, 666, 181-190.
[Dekker 1958] Dekker, E.E.; Schlesinger, M.J.; Coon, M. beta-Hydroxy-beta-methylglutaryl coenzyme A deacylase (1958), J. Biol. Chem., 233, 434-438.
[Deana 1978] Deana, R.; Fabbro, M.; Rigoni, F. Formation and utilization of 3-hydroxy-3-methylglutarate in liver mitochondria of starved and streptozotocin-diabetic rats (1978), Biochem. J., 172, 371-375.